Pathway figure: GSK-3 as potential target for therapeutic intervention in cancer
Paper: GSK-3 as potential target for therapeutic intervention in cancer. James A. McCubrey, et al. Oncotarget. 2014 May;5(10):2881-2911. PMC4102778, F7
Possible Homo sapiens genes, matched automatically to the figure's text: SMO, PTCH1, SUFU, GLI3, GLI2, GLI1, RAB23, CCND1, BCL2, IGF2

Caption: The Hh pathway normally inhibits the membrane spanning PTCH1 GPCR receptor which is indicated by a squiggly red line crossing the membrane 14 times. PTCH1 normally inhibits SMO which is indicated by a purple squiggly line which crosses the membrane 7 times. SMO is then activated in the primary cilium and serves to inhibit SUFU which is indicated by a red octagon. SUFU normally inhibits the GLI1 and GLI2 transcriptions factors which are indicated in blue diamonds. The Rab23 GTPase may aid in the nuclear translocation of the transcription factors and is indicated by a purple oval. In contrast, GLI3 is activated by SUFU and may serve as a transcriptional repressor and is regulated by GSK-3. It is indicated in a black diamond. One of the genes that are regulated by GLI signaling is IGF2. Dysregulation of Hh signaling pathway occurs in certain cancers. Resistance to Hh pathway inhibitors may result from mutations in the pathways which lead to increased pathway expression and autocrine IGF2 expression. This figure is presented to give the reader an idea of the negative regulation of the Hh pathway by various components
